Automatic matches of the figure's words to Homo sapiens gene names (unchecked): ASL, BAX, BAD, NPS, CFTR, ATM, HMOX1, PROX2, JAK2
Automatic matches of the figure's words to Mus musculus gene names (unchecked): Asl, ba, Bax, Bad, Nps, Cftr, Atm, Hmox1, Prox2, Jak2, ci, ag

Caption: Ambient air pollution mediated effects and mechanisms induced in human CF bronchial epithelial cells. (A) Particulate matter effects. Particles are responsible for cellular death occurring either by necrosis or apoptosis. They are also responsible for inflammation, DNA damage and oxidative stress by inducing expression of typical genes involved in such responses—interleukin 8 and 6 (IL-8 and IL-6) for inflammation; histone H2A family member X (H2AFX) for DNA damage repair; superoxide dismutase (SOD1/2), heme oxygenase 1(HMOX-1), nuclear factor erythroid-derived 2-like 2 (NFE2L2) or peroxiredoxin (PRDX2) for antioxidant response. (B) Ozone effects. Ozone is directly cytotoxic for bronchial epithelial cells by disrupting tight junctions and epithelial integrity and by causing apoptosis. Promoting the JAK2-STAT1 pathway, ozone leads to pro-inflammatory cytokines secretion through NF-κB activation. CFTR expression is also downregulated leading to CFTR activity decrease and a CF-like phenotype. (C) Manufactured nanoparticles effects. Nanoparticles are internalized into bronchial epithelial cells provoking necrosis and inflammation. Co-exposure with ozone causes increase in intranuclear delivery of these nanoparticles.
Paper: The Impact of Air Pollution on the Course of Cystic Fibrosis: A Review. Marion Blayac, et al. Front Physiol. 2022;13:908230. PMC9202997, F3
Pathway figure: Impact of Air Pollution on the Course of Cystic Fibrosis: A Review
